Ripk4: innate immunity interactions
Curated in InnateDB. Organism: Mus musculus.

- MAP3K3 interacts with Ripk4 (physical association). anti tag coimmunoprecipitation, kidney cell line, PMID 12676934
- Phosphorylation of Ripk4 by Ripk4 (phosphorylation reaction; Ripk4 as enzyme, Ripk4 as enzyme target). in-gel kinase assay, kidney cell line, PMID 12676934
- Phosphorylation of Ripk4 by MAP3K3 (phosphorylation reaction; MAP3K3 as enzyme, Ripk4 as enzyme target). in-gel kinase assay, kidney cell line, PMID 12676934